Caption: The proposed reaction pathway for the hydrogenolysis of sorbitol to produce C2 and C3 products in the presence of alkaline and metal catalysts. Reproduced with permission.173 Copyright 2016, the Royal Society of Chemistry
Paper: Mechanistic insights and catalyst design for the selective hydrogenolysis of cellulose to C2–C3 alcohols. Yuandong Cui, et al. Chem Sci. 2026 Jan 30;17(7). PMC12857050, F4
Pathway figure: Proposed reaction pathway for the hydrogenolysis of sorbitol to produce C2 and C3 products in the presence of alkaline and metal catalysts. Reproduced with permission.173 Copyright 2016, the Royal Society of Chemistry
